Cysteine Metabolism in Escherichia coli BW2952
Subsystem of iBWG_1329, a genome-scale metabolic model of Escherichia coli BW2952. It holds 14 reactions and 25 genes.

reaction | equation | compartment | EC | gene rule | PMID
AMPTASECG: Alanyl aminopeptidase (cys-gly) | Cys Gly + H2O -> L-Cysteine + Glycine | cytosol | 3.4.11.2, 3.4.13.18, 3.4.11.23, 3.4.11.1, 3.4.13.- | BWG_RS01210 or BWG_RS04370 or BWG_RS21945 or BWG_RS12600 | -
CYSDS: Cysteine Desulfhydrase | L-Cysteine + H2O -> Hydrogen sulfide + Ammonium + Pyruvate | cytosol | 4.4.1.28, 4.4.1.8, 4.4.1.1 | BWG_RS18745 or BWG_RS15070 | -
CYSS: Cysteine synthase | O-Acetyl-L-serine + Hydrogen sulfide -> Acetate + L-Cysteine + H+ | cytosol | 2.5.1.47, 2.5.1.65 | BWG_RS12035 or BWG_RS12070 | -
CYSDDS: D-cysteine desulfhydrase | D-Cysteine + H2O -> Hydrogen sulfide + Ammonium + Pyruvate | cytosol | 4.4.1.15 | BWG_RS09510 | -
CYSSADS: L-cysteine sulfinic acid desulfurase | 3-Sulfino-L-alanine + 2 H+ -> L-Alanine + Sulfur dioxide | cytosol | 4.1.1.12, 4.4.1.1 | BWG_RS14070 | -
MCPST: 3-mercaptopyruvate sulfurtransferase | Hydrogen cyanide + Mercaptopyruvate -> H+ + Pyruvate + Thiocyanate | cytosol | 2.8.1.2 | BWG_RS12590 | -
SADT2: Sulfate adenyltransferase | ATP + GTP + H2O + Sulfate -> Adenosine 5'-phosphosulfate + GDP + Phosphate + Diphosphate | cytosol | 2.7.7.4 | BWG_RS13755 and BWG_RS13760 | -
ADSK: Adenylyl-sulfate kinase | Adenosine 5'-phosphosulfate + ATP -> ADP + H+ + 3'-Phosphoadenylyl sulfate | cytosol | 2.7.1.25 | BWG_RS13750 | -
PAPSR: Phosphoadenylyl-sulfate reductase (thioredoxin) | 3'-Phosphoadenylyl sulfate + Reduced thioredoxin -> 2 H+ + Adenosine 3',5'-bisphosphate + Sulfite + Oxidized thioredoxin | cytosol | 1.8.4.8 | (BWG_RS13810 and BWG_RS12925) or (BWG_RS13810 and BWG_RS19110) | -
BPNT: 3',5'-bisphosphate nucleotidase | H2O + Adenosine 3',5'-bisphosphate -> AMP + Phosphate | cytosol | 3.1.3.7, 3.1.3.97 | BWG_RS21725 | -
SULR: Sulfite reductase (NADPH2) | 5 H+ + 3 Nicotinamide adenine dinucleotide phosphate - reduced + Sulfite -> 3 H2O + Hydrogen sulfide + 3 Nicotinamide adenine dinucleotide phosphate | cytosol | 1.8.1.2 | BWG_RS13815 and BWG_RS13820 | -
PAPSR2: Phosphoadenylyl-sulfate reductase (glutaredoxin) | Glutaredoxin (reduced) + 3'-Phosphoadenylyl sulfate -> Glutaredoxin (oxidized) + 2 H+ + Adenosine 3',5'-bisphosphate + Sulfite | cytosol | 1.8.4.8 | (BWG_RS13810 and BWG_RS03940) or (BWG_RS13810 and BWG_RS05085) or (BWG_RS13810 and BWG_RS08115) or (BWG_RS13810 and BWG_RS18215) | -
SERAT: Serine O-acetyltransferase | Acetyl-CoA + L-Serine <-> O-Acetyl-L-serine + Coenzyme A | cytosol | 2.3.1.30 | BWG_RS18200 | -
SCYSSL: S-sulfo-L-cysteine sulfite lyase | 2 Reduced glutathione + S-Sulfo-L-cysteine -> L-Cysteine + Oxidized glutathione + H+ + Sulfite | cytosol | - | - | -